Pathway figure: Proteomic Profiling of the First Human Dental Pulp Mesenchymal Stem/Stromal Cells from Carbonic Anhydrase II Deficiency Osteopetrosis Patients
Paper: PMC7795265
Candidate Homo sapiens genes, from OCR of the figure and alias matching: GNAI3, FERMT2, GLB1, HADH, YBX1, MB, KDM3A, PCOLCE, AIP, S100A4, PLOD2
